Pathway: spermidine biosynthesis
Organism: Coffea arabica (Arabian coffee)

Class: Amine and polyamine biosynthesis

Sub-pathway: spermidine from putrescine
Step 1 of 1: Spermidine synthase, UniProt O82147, EC 2.5.1.16
  S-adenosyl 3-(methylsulfanyl)propylamine + putrescine = S-methyl-5'-thioadenosine + spermidine + H(+) [RHEA:12721]
